R-2-Hydroxyacids (cpd28020) in ModelSEED biochemistry

formula C2H3O3R, charge 0; SMILES *C(=O)C(O)O

MetaCyc R-2-Hydroxyacids

Formed in:
- H2O + S-2-Haloacids <=> Halides + R-2-Hydroxyacids (rxn17387, EC 3.8.1.10)
- H2O + R-2-Haloacids <=> Halides + R-2-Hydroxyacids (rxn24143, EC 3.8.1.11)